Curated chemical-gene interactions, Comparative Toxicogenomics Database (part 7 of 41)
Organism: Mus musculus

- ursodoxicoltaurine inhibits the reaction [[N-palmitoylsphingosine co-treated with the compound] results in increased expression of ATF6 mRNA] (PMID 28223344)
- [sodium arsenite co-treated with the compound] results in increased expression of ATG12 mRNA (PMID 30097599)
- 3,4,3',4'-tetrachlorobiphenyl inhibits the reaction [the compound results in increased expression of ATG16L1 mRNA] (PMID 19467301)
- [sodium arsenite co-treated with the compound] results in increased expression of ATG16L1 mRNA (PMID 30097599)
- [sodium arsenite co-treated with the compound] results in increased expression of ATG3 mRNA (PMID 30097599)
- [sodium arsenite co-treated with the compound] results in increased expression of ATG4B mRNA (PMID 30097599)
- [sodium arsenite co-treated with the compound] results in increased expression of ATG4C mRNA (PMID 30097599)
- Anticholesteremic Agents inhibits the reaction [[the compound co-treated with Dietary Sucrose] results in decreased expression of ATG5 mRNA] (PMID 28275691)
- ATG5 protein affects the reaction [Escin inhibits the reaction [the compound results in decreased expression of CPT1A mRNA]] (PMID 36905866)
- ATG5 protein affects the reaction [Escin inhibits the reaction [the compound results in decreased expression of CPT2 mRNA]] (PMID 36905866)
- ATG5 protein affects the reaction [Escin inhibits the reaction [the compound results in decreased expression of PPARA mRNA]] (PMID 36905866)
- ATG5 protein affects the reaction [Escin inhibits the reaction [the compound results in decreased expression of PPARA protein]] (PMID 36905866)
- ATG5 protein affects the reaction [Escin inhibits the reaction [the compound results in increased expression of FAS mRNA]] (PMID 36905866)
- ATG5 protein affects the reaction [Escin inhibits the reaction [the compound results in increased expression of GPT protein]] (PMID 36905866)
- ATG5 protein affects the reaction [Escin inhibits the reaction [the compound results in increased expression of SQSTM1 protein]] (PMID 36905866)
- ATG5 protein affects the reaction [Escin inhibits the reaction [the compound results in increased expression of SREBF1 mRNA]] (PMID 36905866)
- ATG5 protein affects the reaction [Escin inhibits the reaction [the compound results in increased expression of SREBF1 protein]] (PMID 36905866)
- ATG5 protein affects the reaction [Escin promotes the reaction [the compound results in increased lipidation of MAP1LC3B protein]] (PMID 36905866)
- [the compound co-treated with Dextran Sulfate] results in decreased expression of ATG5 mRNA (PMID 35439472)
- [the compound co-treated with Dietary Sucrose] results in decreased expression of ATG5 mRNA (PMID 28275691)
- Escin inhibits the reaction [the compound results in decreased expression of ATG5 protein] (PMID 36905866)
- NFE2L2 protein affects the reaction [Escin inhibits the reaction [the compound results in decreased expression of ATG5 protein]] (PMID 36905866)
- obeticholic acid inhibits the reaction [[the compound co-treated with Dextran Sulfate] results in decreased expression of ATG5 mRNA] (PMID 35439472)
- [sodium arsenite co-treated with the compound] results in increased expression of ATG5 mRNA (PMID 30097599)
- Anticholesteremic Agents inhibits the reaction [[the compound co-treated with Dietary Sucrose] results in decreased expression of ATG7 mRNA] (PMID 28275691)
- [the compound co-treated with Dietary Sucrose] results in decreased expression of ATG7 mRNA (PMID 28275691)
- Escin inhibits the reaction [the compound results in decreased expression of ATG7 protein] (PMID 36905866)
- NFE2L2 protein affects the reaction [Escin inhibits the reaction [the compound results in decreased expression of ATG7 protein]] (PMID 36905866)
- [sodium arsenite co-treated with the compound] results in increased expression of ATG7 mRNA (PMID 30097599)
- nuciferine inhibits the reaction [the compound results in decreased expression of ATG9A mRNA] (PMID 35755273)
- [sodium arsenite co-treated with the compound] results in increased expression of ATG9A mRNA (PMID 30097599)
- 3,4,3',4'-tetrachlorobiphenyl inhibits the reaction [the compound results in increased expression of ATL2 mRNA] (PMID 19467301)
- 3,4,3',4'-tetrachlorobiphenyl inhibits the reaction [the compound results in increased expression of ATP11C mRNA] (PMID 19467301)
- Quercetin affects the reaction [the compound affects the expression of ATP1B1 mRNA] (PMID 27260466)
- Resveratrol affects the reaction [the compound affects the expression of ATP1B1 mRNA] (PMID 27260466)
- Thioctic Acid affects the reaction [the compound affects the expression of ATP1B1 mRNA] (PMID 27260466)
- 7,14-dihydroxydocosa-4,8,10,12,16,19-hexaenoic acid inhibits the reaction [the compound results in decreased expression of ATP2A2 mRNA] (PMID 29414781)
- 7,14-dihydroxydocosa-4,8,10,12,16,19-hexaenoic acid inhibits the reaction [the compound results in decreased expression of ATP2A2 protein] (PMID 29414781)
- [Fructose co-treated with the compound] results in decreased expression of ATP2A2 mRNA (PMID 28916335)
- Quercetin promotes the reaction [the compound results in decreased expression of ATP2A2 mRNA] (PMID 27260466)
- Resveratrol promotes the reaction [the compound results in decreased expression of ATP2A2 mRNA] (PMID 27260466)
- Thioctic Acid promotes the reaction [the compound results in decreased expression of ATP2A2 mRNA] (PMID 27260466)
- troxerutin inhibits the reaction [[Fructose co-treated with the compound] results in decreased expression of ATP2A2 mRNA] (PMID 28916335)
- celastrol inhibits the reaction [the compound results in decreased expression of ATP5MC1 mRNA] (PMID 35679966)
- Rimonabant inhibits the reaction [the compound results in decreased expression of ATP5ME mRNA] (PMID 19030233)
- nuciferine inhibits the reaction [the compound results in decreased expression of ATP6V0A1 mRNA] (PMID 35755273)
- 3,4,3',4'-tetrachlorobiphenyl inhibits the reaction [the compound results in increased expression of ATP6V1E1 mRNA] (PMID 19467301)
- Rimonabant inhibits the reaction [the compound results in increased expression of ATRNL1 mRNA] (PMID 19030233)
- 3,4,3',4'-tetrachlorobiphenyl inhibits the reaction [the compound results in increased expression of ATXN10 mRNA] (PMID 19467301)
- Diethylhexyl Phthalate promotes the reaction [[Streptozocin co-treated with the compound co-treated with Dietary Sugars] results in increased expression of AVP mRNA] (PMID 32303808)
- [DUSP8 protein affects the susceptibility to the compound] which affects the expression of AVP mRNA (PMID 32780722)
- [Streptozocin co-treated with the compound co-treated with Dietary Sugars] results in increased expression of AVP mRNA (PMID 32303808)
- Liraglutide inhibits the reaction [the compound results in decreased secretion of AZGP1 protein] (PMID 35565866)
- nuciferine inhibits the reaction [the compound results in decreased secretion of AZGP1 protein] (PMID 35565866)
- [bromodichloromethane co-treated with the compound] results in increased expression of B3GAT1 protein (PMID 24211274)
- [the compound co-treated with Streptozocin] results in decreased expression of BAAT mRNA (PMID 29382564)
- SNHG14 affects the reaction [the compound results in increased expression of BACE1 protein] (PMID 37009739)
- [the compound co-treated with PX-102] results in increased expression of BAD protein (PMID 35267068)
- [the compound co-treated with Dietary Sucrose] results in decreased expression of BAG3 protein (PMID 39910959)
- [the compound co-treated with Dietary Sucrose co-treated with 9,10-Dimethyl-1,2-benzanthracene] results in decreased expression of BASP1 protein (PMID 39910959)
- carnosol inhibits the reaction [the compound results in increased expression of BAX protein] (PMID 34678374)
- [the compound co-treated with Cholesterol, Dietary co-treated with Dietary Sucrose co-treated with Fructose co-treated with Ethanol] results in increased expression of BAX protein (PMID 37271273)
- the compound inhibits the reaction [ERCC6 gene mutant form results in increased expression of BAX protein] (PMID 25440059)
- Diethylhexyl Phthalate promotes the reaction [[Streptozocin co-treated with the compound] results in increased expression of BAX protein] (PMID 33484791)
- [Fructose co-treated with the compound] results in increased expression of BAX mRNA (PMID 28916335)
- [Fructose co-treated with the compound] results in increased expression of BAX protein (PMID 28916335)
- ginsenoside Rg3 inhibits the reaction [[Streptozocin co-treated with the compound] results in increased expression of BAX protein] (PMID 39579577)
- [Methionine deficiency co-treated with Choline deficiency co-treated with the compound co-treated with cyanoginosin LR] results in increased expression of BAX protein (PMID 34416350)
- scutellarin inhibits the reaction [[Streptozocin co-treated with the compound] results in increased expression of BAX mRNA] (PMID 34610774)
- scutellarin inhibits the reaction [[Streptozocin co-treated with the compound] results in increased expression of BAX protein] (PMID 34610774)
- [Streptozocin co-treated with the compound] results in increased expression of BAX mRNA (PMID 34610774)
- [Streptozocin co-treated with the compound] results in increased expression of BAX protein (PMID 33484791, 34610774, 39579577)
- torularhodin inhibits the reaction [the compound results in increased expression of BAX protein] (PMID 36234935)
- troxerutin inhibits the reaction [[Fructose co-treated with the compound] results in increased expression of BAX mRNA] (PMID 28916335)
- troxerutin inhibits the reaction [[Fructose co-treated with the compound] results in increased expression of BAX protein] (PMID 28916335)
- 3,4,3',4'-tetrachlorobiphenyl inhibits the reaction [the compound results in increased expression of BBOX1 mRNA] (PMID 19467301)
- [the compound co-treated with Dietary Sucrose] results in decreased expression of BCAM protein (PMID 39910959)
- [the compound co-treated with Dietary Sucrose] results in increased expression of BCAT2 protein (PMID 39910959)
- Chlorpyrifos inhibits the reaction [the compound results in increased activity of BCHE protein] (PMID 29935250)
- carnosol inhibits the reaction [the compound results in decreased expression of BCL2 protein] (PMID 34678374)
- [the compound co-treated with obeticholic acid] results in decreased expression of BCL2 protein (PMID 35267068)
- [the compound co-treated with PX-102] results in decreased expression of BCL2 protein (PMID 35267068)
- the compound inhibits the reaction [ERCC6 gene mutant form results in decreased expression of BCL2 protein] (PMID 25440059)
- [Diethylhexyl Phthalate co-treated with Streptozocin co-treated with the compound] results in decreased expression of BCL2 protein (PMID 33484791)
- [Fructose co-treated with the compound] results in decreased expression of BCL2 mRNA (PMID 28916335)
- [Fructose co-treated with the compound] results in decreased expression of BCL2 protein (PMID 28916335)
- ginsenoside Rg3 inhibits the reaction [[Streptozocin co-treated with the compound] results in decreased expression of BCL2 protein] (PMID 39579577)
- [Methionine deficiency co-treated with Choline deficiency co-treated with the compound co-treated with cyanoginosin LR] results in decreased expression of BCL2 protein (PMID 34416350)
- NLRP3 protein affects the reaction [[Methionine deficiency co-treated with Choline deficiency co-treated with the compound co-treated with cyanoginosin LR] results in decreased expression of BCL2 protein] (PMID 34416350)
- Quercetin inhibits the reaction [the compound results in decreased expression of BCL2 mRNA] (PMID 27260466)
- Resveratrol inhibits the reaction [the compound results in decreased expression of BCL2 mRNA] (PMID 27260466)
- scutellarin inhibits the reaction [[Streptozocin co-treated with the compound] results in decreased expression of BCL2 mRNA] (PMID 34610774)
- scutellarin inhibits the reaction [[Streptozocin co-treated with the compound] results in decreased expression of BCL2 protein] (PMID 34610774)
- [Streptozocin co-treated with the compound] results in decreased expression of BCL2 mRNA (PMID 34610774)
- [Streptozocin co-treated with the compound] results in decreased expression of BCL2 protein (PMID 34610774, 39579577)
- Thioctic Acid inhibits the reaction [the compound results in decreased expression of BCL2 mRNA] (PMID 27260466)
- troxerutin inhibits the reaction [[Fructose co-treated with the compound] results in decreased expression of BCL2 mRNA] (PMID 28916335)
- troxerutin inhibits the reaction [[Fructose co-treated with the compound] results in decreased expression of BCL2 protein] (PMID 28916335)
- the compound inhibits the reaction [ERCC6 gene mutant form results in decreased expression of BCL2L1 protein] (PMID 25440059)
- 3,4,3',4'-tetrachlorobiphenyl inhibits the reaction [the compound results in increased expression of BDH1 mRNA] (PMID 19467301)
- [the compound co-treated with Dietary Sucrose] results in decreased expression of BDH2 protein (PMID 39910959)
- bardoxolone methyl inhibits the reaction [the compound results in decreased expression of BDNF protein] (PMID 27417254)
- celastrol inhibits the reaction [the compound results in increased expression of BDNF protein] (PMID 35679966)
- Ethanol promotes the reaction [the compound results in decreased expression of BDNF mRNA] (PMID 35863473)
- Ethanol promotes the reaction [the compound results in decreased expression of BDNF protein] (PMID 35863473)
- [Cholesterol, Dietary co-treated with the compound] results in decreased expression of BECN1 protein (PMID 30208301)
- Escin inhibits the reaction [the compound results in decreased expression of BECN1 protein] (PMID 36905866)
- NFE2L2 protein affects the reaction [Escin inhibits the reaction [the compound results in decreased expression of BECN1 protein]] (PMID 36905866)
- nuciferine inhibits the reaction [the compound results in decreased expression of BECN1 mRNA] (PMID 35755273)
- [sodium arsenite co-treated with the compound] results in increased expression of BECN1 mRNA (PMID 30097599)
- trigonelline inhibits the reaction [[Cholesterol, Dietary co-treated with the compound] results in decreased expression of BECN1 protein] (PMID 30208301)
- Calcitriol inhibits the reaction [[Streptozocin co-treated with the compound] results in decreased expression of BGLAP protein] (PMID 33450223)
- [Streptozocin co-treated with the compound] results in decreased expression of BGLAP protein (PMID 33450223)
- [Streptozocin co-treated with the compound] affects the expression of BHMT mRNA (PMID 29127188)
- torularhodin inhibits the reaction [the compound results in increased expression of BHMT protein] (PMID 36234935)
- [the compound co-treated with Dietary Sucrose] results in decreased expression of BMAL1 mRNA (PMID 28433925)
- [Streptozocin co-treated with the compound] results in increased expression of BMAL1 mRNA (PMID 29127188)
- [the compound co-treated with Resveratrol] results in increased expression of BMP2 mRNA (PMID 29197120)
- 3,4,3',4'-tetrachlorobiphenyl inhibits the reaction [the compound results in increased expression of BNIP3 mRNA] (PMID 19467301)
- arsenite inhibits the reaction [the compound results in decreased expression of BNIP3 mRNA] (PMID 30302732)
- Rimonabant inhibits the reaction [the compound results in increased expression of BRAF mRNA] (PMID 19030233)
- 3,4,3',4'-tetrachlorobiphenyl inhibits the reaction [the compound results in increased expression of BRCC3 mRNA] (PMID 19467301)
- [the compound co-treated with Dietary Sucrose] results in decreased expression of BSG protein (PMID 39910959)
- 3,4,3',4'-tetrachlorobiphenyl inhibits the reaction [the compound results in increased expression of BTF3L4 mRNA] (PMID 19467301)
- [the compound co-treated with Dietary Sucrose] results in increased expression of BTF3L4 protein (PMID 39910959)
- Rimonabant inhibits the reaction [the compound results in increased expression of BZW1 mRNA] (PMID 19030233)
- Rimonabant inhibits the reaction [the compound results in increased expression of C1GALT1 mRNA] (PMID 19030233)
- [the compound co-treated with Choline deficiency] results in increased expression of C1QB mRNA (PMID 29246445)
- PANX1 gene mutant form inhibits the reaction [[the compound co-treated with Choline deficiency] results in increased expression of C1QB mRNA] (PMID 29246445)
- [the compound co-treated with Choline deficiency] results in increased expression of C3AR1 mRNA (PMID 29246445)
- PANX1 gene mutant form inhibits the reaction [[the compound co-treated with Choline deficiency] results in increased expression of C3AR1 mRNA] (PMID 29246445)
- 3,4,3',4'-tetrachlorobiphenyl inhibits the reaction [the compound results in increased expression of C8A mRNA] (PMID 19467301)
- [the compound co-treated with Dietary Sucrose] results in increased expression of CA2 protein (PMID 39910959)
- [the compound co-treated with Dietary Sucrose] results in increased expression of CA3 protein (PMID 39910959)
- Rimonabant inhibits the reaction [the compound results in increased expression of CAB39L mRNA] (PMID 19030233)
- Diethylhexyl Phthalate inhibits the reaction [[Streptozocin co-treated with the compound] results in increased expression of CACNA1B mRNA] (PMID 33484791)
- [Streptozocin co-treated with the compound] results in increased expression of CACNA1B mRNA (PMID 33484791)
- Diethylhexyl Phthalate inhibits the reaction [[Streptozocin co-treated with the compound] results in increased expression of CACNA1S mRNA] (PMID 33484791)
- [Streptozocin co-treated with the compound] results in increased expression of CACNA1S mRNA (PMID 33484791)
- [the compound co-treated with Dietary Sucrose co-treated with 9,10-Dimethyl-1,2-benzanthracene] results in decreased expression of CALB1 protein (PMID 39910959)
- Diethylhexyl Phthalate promotes the reaction [[Streptozocin co-treated with the compound co-treated with Dietary Sugars] results in increased expression of CALM1 protein] (PMID 32303808)
- Rimonabant inhibits the reaction [the compound results in increased expression of CALM1 mRNA] (PMID 19030233)
- [Streptozocin co-treated with the compound co-treated with Dietary Sugars] results in increased expression of CALM1 protein (PMID 32303808)
- [the compound co-treated with Dietary Sucrose] results in decreased expression of CALU protein (PMID 39910959)
- 3,4,3',4'-tetrachlorobiphenyl inhibits the reaction [the compound results in increased expression of CAMK2N1 mRNA] (PMID 19467301)
- the compound promotes the reaction [imidacloprid results in decreased expression of CAMKK2 protein] (PMID 27960282)
- [Streptozocin co-treated with the compound co-treated with Diethylhexyl Phthalate] results in increased expression of CAMP mRNA (PMID 33484791)
- Rimonabant inhibits the reaction [the compound results in increased expression of CANX mRNA] (PMID 19030233)
- [the compound co-treated with Dietary Sucrose] results in increased expression of CAPG protein (PMID 39910959)
- Rimonabant inhibits the reaction [the compound results in increased expression of CAPN7 mRNA] (PMID 19030233)
- Diethylhexyl Phthalate inhibits the reaction [[Streptozocin co-treated with the compound] results in increased expression of CAPN8 mRNA] (PMID 33484791)
- [Streptozocin co-treated with the compound] results in increased expression of CAPN8 mRNA (PMID 33484791)
- 3,4,3',4'-tetrachlorobiphenyl inhibits the reaction [the compound results in increased expression of CAR3 mRNA] (PMID 19467301)
- 3,4,3',4'-tetrachlorobiphenyl inhibits the reaction [the compound results in increased expression of CAR5A mRNA] (PMID 19467301)
- 3,4,3',4'-tetrachlorobiphenyl inhibits the reaction [the compound results in increased expression of CAR8 mRNA] (PMID 19467301)
- Anthocyanins inhibits the reaction [the compound results in increased activity of CASP1 protein] (PMID 24795233)
- [aucubin co-treated with Streptozocin co-treated with the compound] results in decreased cleavage of CASP1 protein (PMID 35961541)
- bisphenol A promotes the reaction [the compound results in increased expression of CASP1 mRNA] (PMID 33265944)
- [the compound co-treated with Streptozocin] results in increased expression of CASP1 protein (PMID 37473909)
- the compound promotes the reaction [Particulate Matter results in increased expression of and results in increased cleavage of CASP1 protein] (PMID 29571893)
- the compound results in increased expression of and results in increased cleavage of CASP1 protein (PMID 29571893)
- loganin inhibits the reaction [[the compound co-treated with Streptozocin] results in increased expression of CASP1 protein] (PMID 37473909)
- NLRP3 gene mutant form inhibits the reaction [the compound results in increased activity of CASP1 protein] (PMID 26293846)
- NLRP3 protein promotes the reaction [[Streptozocin co-treated with the compound] results in increased activity of CASP1 protein] (PMID 27783111)
- PYCARD gene mutant form inhibits the reaction [the compound results in increased activity of CASP1 protein] (PMID 24508291)
- SMPD1 protein affects the reaction [the compound results in increased activity of CASP1 protein] (PMID 26980705)
- [Streptozocin co-treated with the compound] results in increased activity of CASP1 protein (PMID 27783111)
- ginsenoside Rg3 inhibits the reaction [[Streptozocin co-treated with the compound] results in increased cleavage of CASP12 protein] (PMID 39579577)
- Rimonabant inhibits the reaction [the compound results in increased expression of CASP12 mRNA] (PMID 19030233)
- [Streptozocin co-treated with the compound] results in increased cleavage of CASP12 protein (PMID 39579577)
- 2,4-Dichlorophenoxyacetic Acid inhibits the reaction [[Sucrose co-treated with the compound] results in increased expression of CASP3 mRNA] (PMID 37516258)
- Acetylcysteine inhibits the reaction [[bisphenol A co-treated with the compound co-treated with Cholesterol co-treated with Cholic Acid] results in increased cleavage of CASP3 protein] (PMID 35622622)
- [bisphenol A co-treated with the compound co-treated with Cholesterol co-treated with Cholic Acid] results in increased cleavage of CASP3 protein (PMID 35622622)
- [bromodichloromethane co-treated with the compound] results in increased expression of CASP3 protein modified form (PMID 24211274)
- Cadmium affects the reaction [the compound results in increased cleavage of CASP3 protein] (PMID 34998821)
- carnosol inhibits the reaction [the compound results in increased expression of CASP3 protein modified form] (PMID 34678374)
- the compound affects the reaction [Cadmium results in increased cleavage of CASP3 protein] (PMID 34998821)
- [the compound co-treated with sodium arsenite] results in increased expression of CASP3 mRNA (PMID 30302732)
- [Fructose co-treated with the compound] results in increased expression of CASP3 mRNA (PMID 28916335)
- [Fructose co-treated with the compound] results in increased expression of CASP3 protein (PMID 28916335)
- ginsenoside Rg3 inhibits the reaction [[Streptozocin co-treated with the compound] results in increased cleavage of CASP3 protein] (PMID 39579577)
- LEP protein affects the reaction [[bromodichloromethane co-treated with the compound] results in increased expression of CASP3 protein modified form] (PMID 24211274)
- NFE2L2 protein affects the reaction [Resveratrol inhibits the reaction [the compound results in increased activity of CASP3 protein]] (PMID 20418481)
- obeticholic acid inhibits the reaction [the compound results in increased expression of CASP3 protein] (PMID 26655953)
- [PRF1 protein co-treated with RAG2 protein] affects the reaction [[bromodichloromethane co-treated with the compound] results in increased expression of CASP3 protein modified form] (PMID 24211274)
- Resveratrol inhibits the reaction [the compound results in increased activity of CASP3 protein] (PMID 20418481)
- scutellarin inhibits the reaction [[Streptozocin co-treated with the compound] results in increased expression of CASP3 mRNA] (PMID 34610774)
- scutellarin inhibits the reaction [[Streptozocin co-treated with the compound] results in increased expression of CASP3 protein] (PMID 34610774)
- [Streptozocin co-treated with the compound co-treated with Diethylhexyl Phthalate] affects the cleavage of CASP3 protein (PMID 33484791)
- [Streptozocin co-treated with the compound] results in increased cleavage of CASP3 protein (PMID 39579577)
- [Streptozocin co-treated with the compound] results in increased expression of CASP3 mRNA (PMID 34610774)
- [Streptozocin co-treated with the compound] results in increased expression of CASP3 protein (PMID 34610774)
- [Sucrose co-treated with the compound] results in increased expression of CASP3 mRNA (PMID 37516258)
- torularhodin inhibits the reaction [the compound results in decreased expression of CASP3 protein] (PMID 36234935)
- troxerutin inhibits the reaction [[Fructose co-treated with the compound] results in increased expression of CASP3 mRNA] (PMID 28916335)
- troxerutin inhibits the reaction [[Fructose co-treated with the compound] results in increased expression of CASP3 protein] (PMID 28916335)
- [Fructose co-treated with the compound] results in increased expression of CASP9 mRNA (PMID 28916335)
- [Fructose co-treated with the compound] results in increased expression of CASP9 protein (PMID 28916335)
- ginsenoside Rg3 inhibits the reaction [[Streptozocin co-treated with the compound] results in increased cleavage of CASP9 protein] (PMID 39579577)
- scutellarin inhibits the reaction [[Streptozocin co-treated with the compound] results in increased expression of CASP9 mRNA] (PMID 34610774)
- scutellarin inhibits the reaction [[Streptozocin co-treated with the compound] results in increased expression of CASP9 protein] (PMID 34610774)
- [Streptozocin co-treated with the compound] results in increased cleavage of CASP9 protein (PMID 39579577)
- [Streptozocin co-treated with the compound] results in increased expression of CASP9 mRNA (PMID 34610774)
- [Streptozocin co-treated with the compound] results in increased expression of CASP9 protein (PMID 34610774)
- troxerutin inhibits the reaction [[Fructose co-treated with the compound] results in increased expression of CASP9 mRNA] (PMID 28916335)
- troxerutin inhibits the reaction [[Fructose co-treated with the compound] results in increased expression of CASP9 protein] (PMID 28916335)
- 2,4-Dichlorophenoxyacetic Acid inhibits the reaction [[Sucrose co-treated with the compound] results in increased expression of CAT mRNA] (PMID 37516258)
- 7-hydroxycoumarin inhibits the reaction [the compound results in decreased activity of CAT protein] (PMID 24661945)
- aucubin inhibits the reaction [[Streptozocin co-treated with the compound] results in decreased expression of CAT protein] (PMID 35961541)
- bergenin inhibits the reaction [[Streptozocin co-treated with the compound] results in decreased expression of CAT protein] (PMID 37482253)
- [Cadmium co-treated with the compound] results in increased expression of CAT protein (PMID 34875320)
- Chromium inhibits the reaction [the compound results in decreased activity of CAT protein] (PMID 20513351)
- [the compound co-treated with Cholesterol, Dietary co-treated with Dietary Sucrose co-treated with Fructose co-treated with Ethanol] results in decreased expression of CAT protein (PMID 37271273)
- [the compound co-treated with Cholesterol, Dietary co-treated with Dietary Sucrose co-treated with Fructose] results in decreased expression of CAT protein (PMID 37271273)
- [the compound co-treated with Cholesterol, Dietary] results in increased activity of CAT protein (PMID 23462015)
- [the compound co-treated with Dietary Sucrose] results in decreased expression of CAT mRNA (PMID 21462320)
- [the compound co-treated with Dietary Sucrose] results in increased expression of CAT protein (PMID 39910959)
- [the compound co-treated with Streptozocin] results in decreased activity of CAT protein (PMID 29988851)
- [the compound co-treated with Streptozocin] results in decreased expression of CAT mRNA (PMID 33359794)
- the compound promotes the reaction [Arsenic results in decreased activity of CAT protein] (PMID 29741077)
- [Fructose co-treated with the compound] results in decreased activity of CAT protein (PMID 28916335)
- ginsenoside Rg3 inhibits the reaction [[Streptozocin co-treated with the compound] results in decreased expression of CAT protein] (PMID 39579577)
- Glucagon analog inhibits the reaction [[the compound co-treated with Streptozocin] results in decreased activity of CAT protein] (PMID 29988851)
- Hymecromone inhibits the reaction [the compound results in decreased activity of CAT protein] (PMID 24661945)
- naringin inhibits the reaction [the compound results in decreased activity of CAT protein] (PMID 22198281)
- neohesperidin inhibits the reaction [the compound results in decreased activity of CAT protein] (PMID 32759940)
- neohesperidin inhibits the reaction [the compound results in decreased expression of CAT mRNA] (PMID 32759940)
- [PANX1 gene mutant form affects the susceptibility to [the compound co-treated with Choline deficiency]] which results in increased activity of CAT protein (PMID 29246445)
- Plant Extracts affects the reaction [the compound affects the expression of CAT protein] (PMID 31472226)
- Quercetin inhibits the reaction [[the compound co-treated with Dietary Sucrose] results in decreased expression of CAT mRNA] (PMID 21462320)

Compound: Dietary Fats (MeSH D004041)
